MNXR159159: Transport of LeuAlaArg, Extracellular

Reaction: PMF (MNXM01) [side 1] + Leucyl-Alanyl-Arginine (MNXM744763) [side 1] = PMF (MNXM01) [side 2] + Leucyl-Alanyl-Arginine (MNXM744763) [side 2]
Mass and charge balanced. Transport between compartments.
Compounds:
- PMF (MNXM01; mnx:PMF), H, charge 1, SMILES [H+]
- Leucyl-Alanyl-Arginine (MNXM744763; biggM:leualaarg), C15H31N6O4, charge 1, SMILES CC(C)C[C@@H](N)C(=O)N[C@@H](C)C(=O)N[C@H](CCCNC(N)=[NH2+])C(=O)O

The same reaction in each source database:
- BiGG LEUALAARGt (Transport of LeuAlaArg, Extracellular): H+ [cytosol] + Leucyl-Alanyl-Arginine [cytosol] = H+ [extracellular] + Leucyl-Alanyl-Arginine [extracellular]
- VMH LEUALAARGt: h [extracellular] + Leucyl-Alanyl-Arginine [extracellular] => h [cytosol] + Leucyl-Alanyl-Arginine [cytosol]
